EC 3.1.3.2: acid phosphatase (BRENDA) (part 12 of 16)

Protein in Helianthus annuus: studied in [Park 1986]
Substrates and products in Helianthus annuus: 1-naphthyl phosphate + H2O -> 1-naphthol + phosphate [Park 1986]; 2-glycerophosphate + H2O -> glycerol + phosphate [Park 1986]; 2-naphthyl phosphate + H2O -> 2-naphthol + phosphate [Park 1986]; 3'-AMP + H2O -> adenosine + phosphate [Park 1986]; 5'-AMP + H2O -> adenosine + phosphate [Park 1986]; alpha-glycerophosphate + H2O -> glycerol + phosphate [Park 1986]; ATP + H2O -> ADP + phosphate (no activity) [Park 1986]; diphosphate + H2O -> 2 phosphate [Park 1986]; Glucose 6-phosphate + H2O -> Glucose + phosphate [Park 1986]; NADP+ + H2O -> NAD+ + phosphate [Park 1986]; o-carboxyphenyl phosphoric acid + H2O -> o-carboxyphenol + phosphate [Park 1986]; O-phosphoethanolamine + H2O -> ethanolamine + phosphate [Park 1986]; O-phosphoserine + H2O -> Ser + phosphate [Park 1986]; p-nitrophenyl phosphate + H2O -> p-nitrophenol + phosphate [Park 1986]; phenolphthalein monophosphate + H2O -> phenolphthalein + phosphate [Park 1986]; phenyl phosphate + H2O -> phenol + phosphate [Park 1986]; phosphopyruvate + H2O -> pyruvate + phosphate [Park 1986]; thymolphthalein monophosphate + H2O -> thymolphthalein + phosphate [Park 1986]
KM in Helianthus annuus: 0.029 mM for p-nitrophenyl phosphate (enzyme form I) [Park 1986]; 0.098 mM for p-nitrophenyl phosphate (enzyme form II) [Park 1986]
Source tissue in Helianthus annuus: seed [Park 1986]
Post-translational modification in Helianthus annuus: glycoprotein [Park 1986]
Subunits in Helianthus annuus: x * 56000, enzyme form I, SDS-PAGE [Park 1986]; x * 52000, enzyme form II, SDS-PAGE [Park 1986]
Molecular weight in Helianthus annuus: 52000 Da (x * 52000, enzyme form II, SDS-PAGE) [Park 1986]; 56000 Da (x * 56000, enzyme form I, SDS-PAGE) [Park 1986]; 103000 Da (enzyme form I and II, gel filtration) [Park 1986]
Purification in Helianthus annuus: mixture of two enzyme forms [Park 1986]

Protein in Macrotyloma uniflorum: studied in [Tagad 2018]
Substrates and products in Macrotyloma uniflorum: 1-naphthyl phosphate + H2O -> 1-naphthol + phosphate [Tagad 2018]; 4-nitrophenyl phosphate + H2O -> 4-nitrophenol + phosphate (high activity) [Tagad 2018]; ADP + H2O -> AMP + phosphate (high activity) [Tagad 2018]; ATP + H2O -> ADP + phosphate (high activity) [Tagad 2018]; beta-glycerophosphate + H2O -> glycerol + phosphate [Tagad 2018]; D-fructose 6-phosphate + H2O -> D-fructose + phosphate (low activity) [Tagad 2018]; D-glucose 1-phosphate + H2O -> D-glucose + phosphate (low activity) [Tagad 2018]; D-glucose 6-phosphate + H2O -> D-glucose + phosphate (low activity) [Tagad 2018]; phenyl phosphate + H2O -> phenol + phosphate (high activity) [Tagad 2018]; pyridoxyl 5'-phosphate + H2O -> pyridoxal + phosphate (low activity) [Tagad 2018]
Metals and ions in Macrotyloma uniflorum: EDTA [Tagad 2018]; Mg2+ (enzyme activity is slightly increased in the presence of Mg2+ ions) [Tagad 2018]; K+, Ca2+ and Na+ have no effect on the enzyme activity [Tagad 2018]
Inhibitors (-) in Macrotyloma uniflorum: Ag+ [Tagad 2018]; Hg2+ [Tagad 2018]
KM in Macrotyloma uniflorum: 0.934 mM for 4-nitrophenyl phosphate (at pH 5.0 and 50°C) [Tagad 2018]; 5 mM for ATP (at pH 5.0 and 50°C) [Tagad 2018]; 8.7 mM for ADP (at pH 5.0 and 50°C) [Tagad 2018]
Source tissue in Macrotyloma uniflorum: seed [Tagad 2018]
Subunits in Macrotyloma uniflorum: heterodimer (1 * 28241 + 1 * 27093, MALDI-TOF mass spectrometry) [Tagad 2018]
Molecular weight in Macrotyloma uniflorum: 55000 Da (gel filtration) [Tagad 2018]
pH optimum in Macrotyloma uniflorum: 5 [Tagad 2018]
pH range in Macrotyloma uniflorum: 3-6 (more than 60% activity between pH 3.0 and 6.0) [Tagad 2018]
Temperature optimum in Macrotyloma uniflorum: 50 °C [Tagad 2018]
Temperature range in Macrotyloma uniflorum: 20-70 °C (more than 50% activity between 20 and 70°C) [Tagad 2018]
pH stability in Macrotyloma uniflorum: 4-6.5 (the enzyme is stable between pH 4.0 and 6.5) [Tagad 2018]
Thermal stability in Macrotyloma uniflorum: 55-80 °C (the enzyme is stable up to 55°C. Further heating of the enzyme results in about 45% loss in enzyme activity at 60°C with a total loss in activity at 80°C) [Tagad 2018]
Purification in Macrotyloma uniflorum: UNOsphere-S column chromatography and Sephadex G-100 gel filtration [Tagad 2018]

Protein in Tetradesmus obliquus: studied in [Patil 2016]
Substrates and products in Tetradesmus obliquus: 4-nitrophenyl phosphate + H2O -> 4-nitrophenol + phosphate [Patil 2016]
Activators (+) in Tetradesmus obliquus: Ca2+ about 112% activity at 1 mM [Patil 2016]; Cu2+ about 130% activity at 1 mM [Patil 2016]; EDTA about 120% activity at 1 mM [Patil 2016]; Fe3+ about 120% activity at 1 mM [Patil 2016]; guaiacol about 120% activity at 1 mM [Patil 2016]; Triton X-100 about 115% activity at 1 mM [Patil 2016]
Inhibitors (-) in Tetradesmus obliquus: acetone about 70% residual activity at 1 mM [Patil 2016]; butanol about 40% residual activity at 1 mM [Patil 2016]; chloroform about 30% residual activity at 1 mM [Patil 2016]; hexane about 90% residual activity at 1 mM [Patil 2016]; Hg2+ about 95% residual activity at 1 mM [Patil 2016]; isoamyl alcohol about 80% residual activity at 1 mM [Patil 2016]; K+ strong inhibition, about 55% residual activity at 1 mM [Patil 2016]; Mg2+ about 95% residual activity at 1 mM [Patil 2016]; SDS strong inhibition, about 10% residual activity at 1 mM [Patil 2016]; Tween 80 strong inhibition, about 60% residual activity at 1 mM [Patil 2016]; Zn2+ about 70% residual activity at 1 mM [Patil 2016]
Subunits in Tetradesmus obliquus: monomer 1 * 59410, SDS-PAGE [Patil 2016]
Molecular weight in Tetradesmus obliquus: 56100 liquid crystal mass spectrometry analysis [Patil 2016]
Temperature optimum in Tetradesmus obliquus: 50 [Patil 2016]
Storage in Tetradesmus obliquus: 4°C, enzyme extracted with ammonium sulfate precipitation, 1 week, 13.8% loss of activity [Patil 2016]
Purification in Tetradesmus obliquus: ammonium sulfate precipitation, DEAE-cellulose column chromatography, and Sephadex G-75 gel filtration [Patil 2016]
KM (mM) in Tetradesmus obliquus: 0.24 4-nitrophenyl phosphate at pH 5.0 and 37°C [Patil 2016]
Temperature Range [°C] in Tetradesmus obliquus: 30 60 the enzyme is most active between 30°C and 60°C. It retains more than 44% activity till 60°C, while the activity drops rapidly below 30°C and above 60°C [Patil 2016]
Temperature Stability [°C] in Tetradesmus obliquus: 37 50 the enzyme is fairly stable for 120 min at temperature up to 37°C. Above 50°C, the activity declines rapidly as the temperature is increased [Patil 2016]
pH Optimum in Tetradesmus obliquus: 5 [Patil 2016]
pH Range in Tetradesmus obliquus: 4 6 the enzyme shows the most activity in the pH range 4.0-6.0, and its activity decreases sharply above pH 5.0 retaining 12% of maximum activity [Patil 2016]

Protein in Talaromyces funiculosus: studied in [Yoshida 1989]
Substrates and products in Talaromyces funiculosus: 1-naphthyl phosphate + H2O -> 1-naphthol + phosphate (0.7% of the activity with p-nitrophenyl phosphate) [Yoshida 1989]; 2-naphthyl phosphate + H2O -> 2-naphthol + phosphate (35% of the activity with p-nitrophenyl phosphate) [Yoshida 1989]; bis(p-nitrophenyl) phosphate + H2O -> ? (69% of the activity with p-nitrophenyl phosphate) [Yoshida 1989]; deoxythymidine 3'-(p-nitrophenyl)phosphate + H2O -> ? (5% of the activity with p-nitrophenyl phosphate) [Yoshida 1989]; deoxythymidine 5'-(p-nitrophenyl) phosphate + H2O -> ? (10% of the activity with p-nitrophenyl phosphate) [Yoshida 1989]; hydrolyzes both phosphodiesters and phosphomonoesters, but only those with aryl leaving groups [Yoshida 1989]; O-phospho-L-Tyr + H2O -> Tyr + phosphate (35% of the activity with p-nitrophenyl phosphate) [Yoshida 1989]; p-nitrophenyl phenylphosphonate + H2O -> ? (160% of the activity with p-nitrophenyl phosphate) [Yoshida 1989]; p-nitrophenyl phosphate + H2O -> p-nitrophenol + phosphate [Yoshida 1989]; phenyl phosphate + H2O -> phenol + phosphate [Yoshida 1989]; phosphopyruvate + H2O -> pyruvate + phosphate (61% of the activity with p-nitrophenyl phosphate) [Yoshida 1989]
Inhibitors (-) in Talaromyces funiculosus: Cu2+ (CuCl2) [Yoshida 1989]; CuCl2 [Yoshida 1989]; F- (NaF) [Yoshida 1989]; Hg2+ [Yoshida 1989]; KH2PO4 [Yoshida 1989]; molybdate (0.1 mM, (NH4)2MoO4) [Yoshida 1989]; Na2HAsO4 [Yoshida 1989]
KM in Talaromyces funiculosus: 0.22 mM for p-nitrophenyl phosphate [Yoshida 1989]; 1.64 mM for p-Nitrophenyl phenylphosphonate [Yoshida 1989]; 1.74 mM for bis-p-nitrophenyl phosphate [Yoshida 1989]; 2.27 mM for Phenyl phosphate [Yoshida 1989]
Source tissue in Talaromyces funiculosus: culture medium [Yoshida 1989]
Subunits in Talaromyces funiculosus: dimer (1 * 26000 + 1 * 51000, SDS-PAGE) [Yoshida 1989]
Molecular weight in Talaromyces funiculosus: 26000 Da (1 * 26000 + 1 * 51000, SDS-PAGE) [Yoshida 1989]; 51000 Da (1 * 26000 + 1 * 51000, SDS-PAGE) [Yoshida 1989]; 69000 Da (gel filtration) [Yoshida 1989]

Protein in Aspergillus phoenicis: produces at least 5 forms of acid phosphatase [Naoi 1977]
Substrates and products in Aspergillus phoenicis: 2-glycerophosphate + H2O -> glycerol + phosphate [Naoi 1977]; ADP + H2O -> AMP + phosphate [Naoi 1977]; AMP + H2O -> adenosine + phosphate [Naoi 1977]; ATP + H2O -> ADP + phosphate [Naoi 1977]; casein + H2O -> ? [Naoi 1977]; D-fructose 1,6-diphosphate + H2O -> ? [Naoi 1977]; D-fructose 6-phosphate + H2O -> D-fructose + phosphate [Naoi 1977]; diphosphate + H2O -> 2 phosphate [Naoi 1977]; Fructose 1-phosphate + H2O -> Fructose + phosphate [Naoi 1977]; glucose 1-phosphate + H2O -> glucose + phosphate [Naoi 1977]; Glucose 6-phosphate + H2O -> Glucose + phosphate [Naoi 1977]; O-phosphoserine + H2O -> Ser + phosphate [Naoi 1977]; phytin + H2O -> ? [Naoi 1977]
Metals and ions in Aspergillus phoenicis: K+ (1 mM, enhances 40%) [Naoi 1977]; cations not required [Naoi 1977]
Activators (+) in Aspergillus phoenicis: 8-hydroxyquinoline (1 mM, enhances 36%) [Naoi 1977]
Inhibitors (-) in Aspergillus phoenicis: Emal-NC [Naoi 1977]; F- [Naoi 1977]; phosphate [Naoi 1977]; SDS [Naoi 1977]
Specific activity in Aspergillus phoenicis: 26.4 µmol/min/mg [Naoi 1977]
Molecular weight in Aspergillus phoenicis: 122000 Da (gel filtration) [Naoi 1977]
pH optimum in Aspergillus phoenicis: 3 [Naoi 1977]
pH stability in Aspergillus phoenicis: 8-12 (stable for 17 h) [Naoi 1977]
Thermal stability in Aspergillus phoenicis: 65 °C (10 min, stable) [Naoi 1977]; 75 °C (10 min, loss of activity) [Naoi 1977]; 80 °C (10 min, complete inactivation) [Naoi 1977]

Protein in Trypanosoma brucei brucei: stabilate, Fiedera strain [Amlabu 2009]
Substrates and products in Trypanosoma brucei brucei: ADP + H2O -> AMP + phosphate [Amlabu 2009]; AMP + H2O -> adenosine + phosphate [Amlabu 2009]; ATP + H2O -> ADP + phosphate [Amlabu 2009]; D-fructose 6-phosphate + H2O -> D-fructose + phosphate [Amlabu 2009]; fructose 6-phosphate + H2O -> fructose + phosphate [Amlabu 2009]; p-nitrophenyl phosphate + H2O -> p-nitrophenol + phosphate [Amlabu 2009]
Activators (+) in Trypanosoma brucei brucei: dithiothreitol [Amlabu 2009]
Inhibitors (-) in Trypanosoma brucei brucei: iodoacetamide [Amlabu 2009]; L-Tartrate (5 mM) [Amlabu 2009]; NaF [Amlabu 2009]
KM in Trypanosoma brucei brucei: 0.2 mM for p-nitrophenyl phosphate [Amlabu 2009]; 0.5 mM for p-nitrophenyl phosphate [Amlabu 2009]; 0.8 mM for p-nitrophenyl phosphate [Amlabu 2009]
Localisation in Trypanosoma brucei brucei: lysosome [Amlabu 2009]
Source tissue in Trypanosoma brucei brucei: bloodstream form [Amlabu 2009]
Subunits in Trypanosoma brucei brucei: x * 45000, SDS-PAGE [Amlabu 2009]; x * 25000, SDS-PAGE [Amlabu 2009]; x * 36000, SDS-PAGE [Amlabu 2009]
Molecular weight in Trypanosoma brucei brucei: 25000 Da (x * 25000, SDS-PAGE) [Amlabu 2009]; 36000 Da (x * 36000, SDS-PAGE) [Amlabu 2009]; 45000 Da (x * 45000, SDS-PAGE) [Amlabu 2009]
pH optimum in Trypanosoma brucei brucei: 5.5 [Amlabu 2009]
Temperature optimum in Trypanosoma brucei brucei: 40 °C [Amlabu 2009]
Purification in Trypanosoma brucei brucei: isopycnic and differential centrifugation, acetone precipitation, anion-exchange chromatography, gel filtration [Amlabu 2009]
Names used in Trypanosoma brucei brucei: acid phosphatase I [Amlabu 2009]; acid phosphatase II [Amlabu 2009]; acid phosphatase III [Amlabu 2009]

Protein in Asclepias curassavica: studied in [Giordani 1986]
Substrates and products in Asclepias curassavica: 1-glycerate phosphate + H2O -> glycerate + phosphate (19% of the activity with p-nitrophenyl phosphate) [Giordani 1986]; 2-glycerophosphate + H2O -> glycerol + phosphate (17% of the activity with p-nitrophenyl phosphate) [Giordani 1986]; ADP + H2O -> AMP + phosphate (36% of the activity with p-nitrophenyl phosphate) [Giordani 1986]; AMP + H2O -> adenosine + phosphate (14% of the activity with p-nitrophenyl phosphate) [Giordani 1986]; ATP + H2O -> ADP + phosphate (56% of the activity with p-nitrophenyl phosphate) [Giordani 1986]; bis(p-nitrophenyl) phosphate + H2O -> ? (17% of the activity with p-nitrophenyl phosphate) [Giordani 1986]; CMP + H2O -> cytidine + phosphate (49% of the activity with p-nitrophenyl phosphate) [Giordani 1986]; coenzyme A + H2O -> ? (43% of the activity with p-nitrophenyl phosphate) [Giordani 1986]; D-fructose 1,6-diphosphate + H2O -> ? (49% of the activity with p-nitrophenyl phosphate) [Giordani 1986]; D-fructose 6-phosphate + H2O -> D-fructose + phosphate (3% of the activity with p-nitrophenyl phosphate) [Giordani 1986]; diphosphate + H2O -> 2 phosphate (60% of the activity with p-nitrophenyl phosphate) [Giordani 1986]; Glucose 6-phosphate + H2O -> Glucose + phosphate (3% of the activity with p-nitrophenyl phosphate) [Giordani 1986]; IDP + H2O -> IMP + phosphate (54% of the activity with p-nitrophenyl phosphate) [Giordani 1986]; ITP + H2O -> IDP + phosphate (85% of the activity with p-nitrophenyl phosphate) [Giordani 1986]; naphthyl phosphate + H2O -> ? (48% of the activity with p-nitrophenyl phosphate) [Giordani 1986]; p-nitrophenyl phosphate + H2O -> p-nitrophenol + phosphate [Giordani 1986]
Inhibitors (-) in Asclepias curassavica: arsenate [Giordani 1986]; Cu2+ [Giordani 1986]; diphosphate [Giordani 1986]; Hg2+ [Giordani 1986]; molybdate [Giordani 1986]; phosphate (competitive) [Giordani 1986]
KM in Asclepias curassavica: 0.69 mM for p-nitrophenyl phosphate [Giordani 1986]
Source tissue in Asclepias curassavica: latex [Giordani 1986]
Molecular weight in Asclepias curassavica: 27000 Da (gel filtration) [Giordani 1986]
pH optimum in Asclepias curassavica: 6 [Giordani 1986]

Protein in Tetrahymena pyriformis: studied in [Banno 1984]
Substrates and products in Tetrahymena pyriformis: 1-naphthyl phosphate + H2O -> 1-naphthol + phosphate [Banno 1984]; 5'-AMP + H2O -> adenosine + phosphate [Banno 1984]; ADP + H2O -> AMP + phosphate [Banno 1984]; bis(p-nitrophenyl) phosphate + H2O -> ? (no activity) [Banno 1984]; D-fructose 1,6-diphosphate + H2O -> ? [Banno 1984]; FMN + H2O -> ? [Banno 1984]; Glucose 6-phosphate + H2O -> Glucose + phosphate [Banno 1984]; p-nitrophenyl phosphate + H2O -> p-nitrophenol + phosphate [Banno 1984]
Inhibitors (-) in Tetrahymena pyriformis: F- [Banno 1984]; Fe3+ (5 mM) [Banno 1984]; Hg2+ (5 mM) [Banno 1984]; molybdate (noncompetitive) [Banno 1984]; PCMB (slight inhibition) [Banno 1984]; Tartrate (complete inhibition with 1 mM L-(+)-tartrate, no inhibition by D-(-)tartrate) [Banno 1984]
KM in Tetrahymena pyriformis: 0.31 mM for p-nitrophenyl phosphate [Banno 1984]; 0.39 mM for adenosine 5'-phosphate [Banno 1984]; 1.6 mM for glucose 6-phosphate [Banno 1984]
Specific activity in Tetrahymena pyriformis: 898.2 µmol/min/mg [Banno 1984]
Localisation in Tetrahymena pyriformis: extracellular [Banno 1984]
Source tissue in Tetrahymena pyriformis: culture medium [Banno 1984]
Post-translational modification in Tetrahymena pyriformis: glycoprotein (carbohydrate content is about 10% of the total protein content) [Banno 1984]
Subunits in Tetrahymena pyriformis: dimer (2 * 61000, SDS-PAGE) [Banno 1984]
Molecular weight in Tetrahymena pyriformis: 61000 Da (2 * 61000, SDS-PAGE) [Banno 1984]; 120000 Da (gel filtration) [Banno 1984]
pH optimum in Tetrahymena pyriformis: 4.6 (hydrolysis of p-nitrophenyl phosphate, adenosine 5'-phosphate or glucose 6-phosphate) [Banno 1984]
Thermal stability in Tetrahymena pyriformis: 55 °C (half-life: 30 min) [Banno 1984]

Protein in Eimeria tenella: studied in [Farooqui 1988]
Substrates and products in Eimeria tenella: 1-naphthyl phosphate + H2O -> 1-naphthol + phosphate (60% of the activity with p-nitrophenyl phosphate) [Farooqui 1988]; 5'-AMP + H2O -> adenosine + phosphate (83% of the activity with alpha-naphthyl phosphate) [Farooqui 1988]; ADP + H2O -> AMP + phosphate (52% of the activity with alpha-naphthyl phosphate) [Farooqui 1988]; alpha-glycerophosphate + H2O -> glycerol + phosphate (51% of the activity with alpha-naphthyl phosphate) [Farooqui 1988]; ATP + H2O -> ADP + phosphate (15% of the activity with alpha-naphthyl phosphate) [Farooqui 1988]; choline O-phosphate + H2O -> choline + phosphate (9% of the activity with p-nitrophenyl phosphate) [Farooqui 1988]; D-fructose 6-phosphate + H2O -> D-fructose + phosphate (43% of the activity with alpha-naphthyl phosphate) [Farooqui 1988]; diphosphate + H2O -> 2 phosphate (25% of the activity with alpha-naphthyl phosphate) [Farooqui 1988]; glucose 1-phosphate + H2O -> glucose + phosphate (57% of the activity with alpha-naphthyl phosphate) [Farooqui 1988]; Glucose 6-phosphate + H2O -> Glucose + phosphate (65% of the activity with alpha-naphthyl phosphate) [Farooqui 1988]; p-nitrophenyl phosphate + H2O -> p-nitrophenol + phosphate [Farooqui 1988]
Inhibitors (-) in Eimeria tenella: Cu2+ (0.5 mM, 40% inhibition) [Farooqui 1988]; F- [Farooqui 1988]; Hg2+ (0.5 mM, 90% inhibition) [Farooqui 1988]; iodoacetamide [Farooqui 1988]; molybdate [Farooqui 1988]; Tartrate (tartrate has no effect) [Farooqui 1988]
KM in Eimeria tenella: 25 mM for p-nitrophenyl phosphate [Farooqui 1988]
Specific activity in Eimeria tenella: 1.57 µmol/min/mg [Farooqui 1988]
Source tissue in Eimeria tenella: sporulated oocyst [Farooqui 1988]
Post-translational modification in Eimeria tenella: no modification [Farooqui 1988]
Molecular weight in Eimeria tenella: 44000 Da (gel filtration) [Farooqui 1988]
pH optimum in Eimeria tenella: 4.5 (hydrolysis of p-nitrophenyl phosphate) [Farooqui 1988]
Temperature optimum in Eimeria tenella: 42 °C [Farooqui 1988]
Purification in Eimeria tenella: multiple forms [Farooqui 1988]

Protein in Mucor hiemalis: has phytase activity [Boyce 2007]
Substrates and products in Mucor hiemalis: 1-naphthyl phosphate + H2O -> 1-naphthol + phosphate [Boyce 2007]; 2-naphthyl phosphate + H2O -> 2-naphthol + phosphate [Boyce 2007]; ADP + H2O -> AMP + phosphate [Boyce 2007]; AMP + H2O -> adenosine + phosphate [Boyce 2007]; ATP + H2O -> ADP + phosphate [Boyce 2007]; calcium phytate + H2O -> ? [Boyce 2007]; D-glucose 1-phosphate + H2O -> D-glucose + phosphate [Boyce 2007]; glycerol 2-phosphate + H2O -> glycerol + phosphate [Boyce 2007]; p-nitrophenyl phosphate + H2O -> p-nitrophenol + phosphate [Boyce 2007]; phenyl phosphate + H2O -> phenol + phosphate [Boyce 2007]; sodium phytate + H2O -> ? [Boyce 2007]
KM in Mucor hiemalis: 0.434 mM for p-nitrophenyl phosphate (estimated Km) [Boyce 2007]; 1.29 mM for sodium phytate (estimated Km) [Boyce 2007]
Specific activity in Mucor hiemalis: 3.3 µmol/min/mg (crude cell extract) [Boyce 2007]; 46.7 µmol/min/mg (after 14.1fold purification) [Boyce 2007]
Post-translational modification in Mucor hiemalis: glycoprotein [Boyce 2007]
Subunits in Mucor hiemalis: monomer [Boyce 2007]
Molecular weight in Mucor hiemalis: 30000 Da (native enzyme, gel filtration) [Boyce 2007]; 45000 Da (purified enzyme, SDS-PAGE) [Boyce 2007]
pH optimum in Mucor hiemalis: 5-5.5 [Boyce 2007]
Temperature optimum in Mucor hiemalis: 55 °C [Boyce 2007]
pI in Mucor hiemalis: 7.8 (isoelectric focusing) [Boyce 2007]
pH stability in Mucor hiemalis: 6-7 (retains almost 50% of optimal activity at pH 6.0, drops to 13% residual activity at pH 7.0) [Boyce 2007]
Thermal stability in Mucor hiemalis: 80 °C (retains 64%, 63% and 61% of its original activity after heating for 1, 3 and 5 min, respectively, at 80°C) [Boyce 2007]
Purification in Mucor hiemalis: DEAE Sepharose CL-6B column chromatography, Sephacryl S-100-HR gel filtration, phenyl agarose column chromatography, and Sephadex G-25 gel filtration [Boyce 2007]

Protein in Legionella pneumophila: lpg1119 (Q5ZWG6) [Zhou 2015]; map (Q9APF7) [Dhatwalia 2015]
Substrates and products in Legionella pneumophila: 3'-AMP + H2O -> adenosine + phosphate [Dhatwalia 2015]; 4-nitrophenyl phosphate + H2O -> 4-nitrophenol + phosphate [Dhatwalia 2015]; 5'-AMP + H2O -> adenosine + phosphate [Dhatwalia 2015]
Inhibitors (-) in Legionella pneumophila: L-(+)-Tartrate [Zhou 2015, Dhatwalia 2015]
Ki in Legionella pneumophila: 0.0043 mM for L-(+)-Tartrate (at pH 5.5 and 37°C) [Dhatwalia 2015]
KM in Legionella pneumophila: 0.55 mM for 4-nitrophenyl phosphate (at pH 5.5 and 37°C) [Dhatwalia 2015]; 3.3 mM for 3'-AMP (at pH 5.5 and 37°C) [Dhatwalia 2015]; 3.9 mM for 5'-AMP (at pH 5.5 and 37°C) [Dhatwalia 2015]
kcat in Legionella pneumophila: 2.4 s-1 for 5'-AMP (at pH 5.5 and 37°C) [Dhatwalia 2015]; 3 s-1 for 3'-AMP (at pH 5.5 and 37°C) [Dhatwalia 2015]; 16.1 s-1 for 4-nitrophenyl phosphate (at pH 5.5 and 37°C) [Dhatwalia 2015]
kcat/KM in Legionella pneumophila: 0.6 mM-1 s-1 for 5'-AMP (at pH 5.5 and 37°C) [Dhatwalia 2015]; 0.9 mM-1 s-1 for 3'-AMP (at pH 5.5 and 37°C) [Dhatwalia 2015]
Subunits in Legionella pneumophila: x * 39500, calculated from amino acid sequence [Zhou 2015]
Crystal structure in Legionella pneumophila: apo-enzyme or in complex with L-(+)-tartrate, hanging drop vapor diffusion method, using 0.2 M sodium formate, 17% m(w/v) PEG 3350, 0.025% (w/v) low gelling temperature agarose, or 0.1 M Tris pH 8.5, 21% (w/v) PEG 6000, 0.025% (w/v) low gelling temperature agarose, respectively [Zhou 2015]; complexed with the inhibitor L(+)-tartrate, sitting drop vapor diffusion method, using 20% (w/v) PEG 3350 and 0.2 M sodium acetate at pH 4.5 [Dhatwalia 2015]
Cloning in Legionella pneumophila: expressed in Escherichia coli Rosetta cells [Zhou 2015]; expressed in Escherichia coli BL21(AI) cells [Dhatwalia 2015]
Purification in Legionella pneumophila: Ni-NTA column chromatography and Superdex 200 gel filtration [Zhou 2015]; Ni-NTA column chromatography and HiTrap Q column chromatography [Dhatwalia 2015]
Names used in Legionella pneumophila: major acid phosphatase [Zhou 2015, Dhatwalia 2015]; MAP [Zhou 2015]; HAP [Dhatwalia 2015]; histidine acid phosphatase [Dhatwalia 2015]

Protein in Secale cereale: studied in [Ferens 1985]
Substrates and products in Secale cereale: 2-glycerophosphate + H2O -> glycerol + phosphate [Ferens 1985]; ATP + H2O -> ADP + phosphate [Ferens 1985]; D-fructose 1,6-diphosphate + H2O -> ? [Ferens 1985]; diphosphate + H2O -> 2 phosphate [Ferens 1985]; p-nitrophenyl phosphate + H2O -> p-nitrophenol + phosphate [Ferens 1985]; phytate + H2O -> ? [Ferens 1985]
Activators (+) in Secale cereale: concanavalin A (activates) [Ferens 1985]; lentil lectin (activates) [Ferens 1985]; soybean agglutinin (activates) [Ferens 1985]; Wheat germ agglutinin (activates) [Ferens 1985]
Inhibitors (-) in Secale cereale: Cu2+ (uncompetitive) [Ferens 1985]; Hg2+ (uncompetitive) [Ferens 1985]; Zn2+ (uncompetitive) [Ferens 1985]
KM in Secale cereale: 0.54 mM for fructose 1,6-diphosphate [Ferens 1985]; 0.84 mM for ATP [Ferens 1985]; 0.98 mM for p-nitrophenyl phosphate [Ferens 1985]; 1 mM for diphosphate [Ferens 1985]; 2.9 mM for 2-glycerophosphate [Ferens 1985]; 5.54 mM for phytate [Ferens 1985]
Source tissue in Secale cereale: germ [Ferens 1985]
Post-translational modification in Secale cereale: glycoprotein [Ferens 1985]
pH optimum in Secale cereale: 5.4 (hydrolysis of p-nitrophenyl phosphate) [Ferens 1985]
pH range in Secale cereale: 4.3-7 (pH 4.3: about 25% of maximal activity, pH 7.0: about 20% of maximal activity) [Ferens 1985]
Thermal stability in Secale cereale: in presence of concanavalin A the enzyme is less sensitive to thermal inactivation [Ferens 1985]

Protein in Aspergillus nidulans: studied in [Harsanyi 1972]
Substrates and products in Aspergillus nidulans: 3'-AMP + H2O -> adenosine + phosphate (68% of the activity with p-nitrophenyl phosphate) [Harsanyi 1972]; 5'-AMP + H2O -> adenosine + phosphate (72% of the activity with p-nitrophenyl phosphate) [Harsanyi 1972]; 5'-CMP + H2O -> cytidine + phosphate (46% of the activity with p-nitrophenyl phosphate) [Harsanyi 1972]; 5'-dAMP + H2O -> deoxyadenosine + phosphate [Harsanyi 1972]; 5'-GMP + H2O -> guanosine + phosphate (52% of the activity with p-nitrophenyl phosphate) [Harsanyi 1972]; 5'-UMP + H2O -> uridine + phosphate [Harsanyi 1972]; Fructose 1-phosphate + H2O -> Fructose + phosphate (52% of the activity with p-nitrophenyl phosphate) [Harsanyi 1972]; glucose 1-phosphate + H2O -> glucose + phosphate (52% of the activity with p-nitrophenyl phosphate) [Harsanyi 1972]; Glucose 6-phosphate + H2O -> Glucose + phosphate [Harsanyi 1972]; O-phosphoserine + H2O -> Ser + phosphate (69% of maximal activity) [Harsanyi 1972]; p-nitrophenyl phosphate + H2O -> p-nitrophenol + phosphate [Harsanyi 1972]
Inhibitors (-) in Aspergillus nidulans: Borate [Harsanyi 1972]; KCl [Harsanyi 1972]; molybdate [Harsanyi 1972]; NaCl [Harsanyi 1972]; phosphate [Harsanyi 1972]
KM in Aspergillus nidulans: 0.22 mM for p-nitrophenyl phosphate [Harsanyi 1972]
Specific activity in Aspergillus nidulans: 1960 µmol/min/mg [Harsanyi 1972]
Molecular weight in Aspergillus nidulans: 100000 Da (gel filtration) [Harsanyi 1972]
pH optimum in Aspergillus nidulans: 6.1 [Harsanyi 1972]
pH range in Aspergillus nidulans: 5.2-7 (pH 5.2: about 50% of maximal activity, pH 7.0: about 15% of maximal activity) [Harsanyi 1972]
Thermal stability in Aspergillus nidulans: 50 °C (half-life: 24 min) [Harsanyi 1972]; 65 °C (half-life: 30 sec) [Harsanyi 1972]

Protein in Thermus thermophilus: studied in [Tham 2010]
Substrates and products in Thermus thermophilus: p-nitrophenyl phosphate + H2O -> p-nitrophenol + phosphate (substrate preference for p-nitrophenyl phosphate, further substrates: 5-bromo-4-chloro-3-indolyl phosphate, ATP, dATP, dTTP, dGTP, dCTP, less preference for phytate, glycerol-2-phosphate) [Tham 2010]
Metals and ions in Thermus thermophilus: Ca2+ [Tham 2010]; Mg2+ (Ca2+ has a more important role than Mg2+ in enzymatic activities) [Tham 2010]
Inhibitors (-) in Thermus thermophilus: ascorbate (1 mM: 60% inhibition) [Tham 2010]; CuCl2 [Tham 2010]; EDTA [Tham 2010]; EGTA [Tham 2010]; not inhibited by 10 mM sodium tartrate, 1 mM NaF, 1 mM 2-mercaptoethanol [Tham 2010]; ZnCl2 [Tham 2010]
KM in Thermus thermophilus: 1.4 mM for p-nitrophenyl phosphate [Tham 2010]
Specific activity in Thermus thermophilus: 670000 µmol/min/mg (substrate p-nitrophenyl phosphate) [Tham 2010]
Subunits in Thermus thermophilus: oligomer (probably tetramer 4 * 28400, SDS-PAGE, calculated) [Tham 2010]
Molecular weight in Thermus thermophilus: 28400 Da (probably tetramer 4 * 28400, SDS-PAGE, calculated) [Tham 2010]
pH optimum in Thermus thermophilus: 6 (acetate buffer) [Tham 2010]; 6.5 (Hepes buffer, pH 6.1-pH 7.2 with Tris buffer) [Tham 2010]
pH range in Thermus thermophilus: 3.6-9.1 [Tham 2010]
Temperature optimum in Thermus thermophilus: 70 °C [Tham 2010]
Temperature range in Thermus thermophilus: 40-90 °C [Tham 2010]
Thermal stability in Thermus thermophilus: after 15 min at 70°C: 44% residual activity, after 15 min at 90°C: 22% residual activity [Tham 2010]
Cloning in Thermus thermophilus: His-tagged version expressed in Escherichia coli BL21(DE3) [Tham 2010]
Purification in Thermus thermophilus: immobilized metal ion affinity chromatography (Ni2+), gel filtration [Tham 2010]
Renaturation in Thermus thermophilus: zymogram analysis after SDS-PAGE [Tham 2010]
Names used in Thermus thermophilus: acid phosphatase [Tham 2010]

Protein in Gallus gallus: studied in [Baxter 1985, Szalewicz 1997]
Substrates and products in Gallus gallus: 1-naphthyl phosphate + H2O -> 1-naphthol + phosphate [Baxter 1985]; 4-methylumbelliferyl phosphate + H2O -> 4-methylumbelliferone + phosphate [Baxter 1985]; FMN + H2O -> ? [Baxter 1985]; O-phospho-L-Tyr + H2O -> Tyr + phosphate [Baxter 1985]; O-phosphoserine + H2O -> Ser + phosphate [Baxter 1985]
Activators (+) in Gallus gallus: adenosine (activates) [Baxter 1985]; glycylglycine (activates enzyme form A and B) [Baxter 1985]; guanosine (activates enzyme form B but not enzyme form A) [Baxter 1985]; methanol (activates enzyme form A and B) [Baxter 1985]
Inhibitors (-) in Gallus gallus: Tartrate (12.5 mM, pH 4, 13% inhibition of enzyme form A, 6% loss of activity of enzyme form B) [Baxter 1985]; Tartrate [Szalewicz 1997]
KM in Gallus gallus: 0.09 mM for 4-methylumbelliferyl phosphate (enzyme form B) [Baxter 1985]; 0.18 mM for 4-methylumbelliferyl phosphate (enzyme form A) [Baxter 1985]
Specific activity in Gallus gallus: 18 µmol/min/mg [Szalewicz 1997]
Source tissue in Gallus gallus: muscle (pectoral muscle) [Baxter 1985]; liver [Szalewicz 1997]
Post-translational modification in Gallus gallus: glycoprotein (sialoglycoprotein) [Szalewicz 1997]
Subunits in Gallus gallus: dimer (2 * 55000, SDS-PAGE) [Szalewicz 1997]
Molecular weight in Gallus gallus: 55000 Da (2 * 55000, SDS-PAGE) [Szalewicz 1997]; 102000 Da (gel filtration) [Szalewicz 1997]
pH optimum in Gallus gallus: 5.3 [Szalewicz 1997]
Purification in Gallus gallus: enzyme forms A and B [Baxter 1985]

References:
[Yoshida 1989] Yoshida, H.; Oikawa, S.; Ikeda, M.; Reese,.T. A novel acid phosphatase excreted by Penicillium funiculosum that hydrolyzes both phosphodiesters and phosphomonoesters with aryl leaving groups (1989), J. Biochem., 105, 794-798.
[Farooqui 1988] Farooqui, A.A.; Hanson, W.L. Partial purification and characterization of acid phosphatase from sporulated oocysts of Eimeria tenella (1988), Experientia, 44, 437-440.
[Giordani 1986] Giordani, R.; Nari, J.; Noat, G.; Sauve, P. Purification and molecular properties of an acid phosphatase from Asclepias curassavica latex (1986), Plant Sci., 43, 207-212.
[Park 1986] Park, H.S.C.; van Etten, R.L. Purification and characterization of homogeneous sunflower seed acid phosphatase (1986), Phytochemistry, 25, 351-357.
[Ferens 1985] Ferens, M.; Morawiecka, B. Rye germ acid phosphatase: properties of the enzyme and its activation by lectins (1985), Phytochemistry, 24, 2839-2842.
[Baxter 1985] Baxter, J.H.; Suelter, C.H. Resolution of the low-molecular-weight acid phosphatase in avian pectoral muscle into two distinct enzyme forms (1985), Arch. Biochem. Biophys., 239, 29-37.
[Banno 1984] Banno, Y.; Nozawa, Y. Purification and characterization of extracellular acid phosphatase of Tetrahymena pyriformis (1984), Biochim. Biophys. Acta, 799, 20-28.
[Naoi 1977] Naoi, N.; Beppu, T.; Arima, K. Acid phosphatase of Aspergillus saitoi. Purification and properties (1977), Agric. Biol. Chem., 41, 1835-1840.
[Harsanyi 1972] Harsanyi, Z.; Dorn, G.L. Purification and characterization of acid phosphatase V from Aspergillus nidulans (1972), J. Bacteriol., 110, 246-255.
[Szalewicz 1997] Szalewicz, A.; Grabska, T.; Kubicz, A. The 102 kDa chicken liver acid phosphatase: dimeric structure, glycoprotein nature and immunological properties (1997), Comp. Biochem. Physiol. B, 117, 293-298.
[Boyce 2007] Boyce, A.; Walsh, G. Purification and characterisation of an acid phosphatase with phytase activity from Mucor hiemalis Wehmer (2007), J. Biotechnol., 132, 82-87.
[Tham 2010] Tham, S.J.; Chang, C.D.; Huang, H.J.; Lee, Y.F.; Huang, T.S.; Chang, C.C. Biochemical characterization of an acid phosphatase from Thermus thermophilus (2010), Biosci. Biotechnol. Biochem., 74, 727-735.
[Amlabu 2009] Amlabu, E.; Nok, A.J.; Sallau, A.B. Purification and biochemical characterization of lysosomal acid phosphatases (EC 3.1.3.2) from blood stream forms, Trypanosoma brucei brucei (2009), Parasitol. Int., 58, 238-242.
[Zhou 2015] Zhou, D.; Pan, Y.; Chen, X.; Zhang, N.; Ge, H. Crystallization and preliminary crystallographic analysis of the major acid phosphatase from Legionella pneumophila (2015), Acta Crystallogr. Sect. F, 71, 779-783 .
[Dhatwalia 2015] Dhatwalia, R.; Singh, H.; Reilly, T.J.; Tanner, J.J. Crystal structure and tartrate inhibition of Legionella pneumophila histidine acid phosphatase (2015), Arch. Biochem. Biophys., 585, 32-38 .
[Tagad 2018] Tagad, C.K.; Sabharwal, S.G. Purification and characterization of acid phosphatase from Macrotyloma uiflorum seeds (2018), J. Food Sci. Technol., 55, 313-320 .
[Patil 2016] Patil, K.; Mahajan, R.; Lautre, H.; Patil, V. Isolation, purification and characterization of acid phosphatase from Scenedesmus obliquus (2016), Res. J. Pharm. Biol. Chem. Sci., 7, 1584-1597 .